circFBXO7/miR-96-5p/MTSS1 axis is an important regulator in the Wnt signaling pathway in ovarian cancer
circFBXO7/miR-96-5p/MTSS1 axis is an important regulator in the Wnt signaling pathway in ovarian cancer. Mengting Wu, et al. Mol Cancer. 2022;21:137. PMC9241180, F7

Potential molecular mechanism of circFBXO7 in ovarian cancer. circFBXO7 regulates ovarian cancer cell proliferation, migration and invasion through the miR-96-5p/MTSS1/wnt/β-catenin signaling pathway

Automatic matches of the figure's words to Homo sapiens gene names (unchecked): MTSS1, GSK3B, CTNNB1
Automatic matches of the figure's words to Mus musculus gene names (unchecked): Mtss1, Gsk3b, Ctnnb1
